Possible Homo sapiens genes, matched automatically to the figure's text: JAK2, TGFBI, SMAD1, SMAD3, MTOR, STAT3

Caption: The interactive developmentally and evolutionary conserved Notch, TGF-beta/BMP, Jak/Stat, p38, oxytocin/MAPK, and mTOR signaling pathways control function of tissue stem cells and change with age in ways that interfere with tissue maintenance and repair. Experimental modulation of these pathways enhanced the tissue regenerative capacity in old mammals. Beginning clockwise from top left. TGFβ and BMP pathway increase with age and activate pp38, transient inhibition of which is sufficient to restore myogenic potential in muscle stem cells. TGFβ and BMP also separately act through SMADs, inhibiting these SMADs was also found to rescue from some of the negative effects of these pathways pathogenic activation with age. JAK/STAT is a cytokine receptor pathway that increases with age. Many inflammatory cytokines act through this pathway. Inhibition of this pathway restores muscle satellite cell symmetric expansion. Delta/Notch signaling decreases with age, the activation of which in old muscle restores its regenerative potential. Oxytocin signaling decreases with age, restoring this signaling improves aged muscle satellite cell function. These intracellular signaling pathways are highly interactive. TGFβ acts through SMADs to influence downstream cytokine production which act on the Jak/Stat pathway, and SMAD3 and the Notch Intracellular Domain (NICD) interact directly to form a complex in the nucleus that binds to specific DNA sequences []. The MAPK/ERK pathway is activated by oxytocin, and the MAPK pathway is known to activate Notch signaling []. There is crosstalk between TGFβ signaling, Jak/Stat, and Erk1/2 mediated through mTOR.
Paper: Systemic Problems: A perspective on stem cell aging and rejuvenation. Irina M. Conboy, et al. Aging (Albany NY). 2015 Oct;7(10):754-765. PMC4637204, F4
Pathway figure: Systemic Problems: A perspective on stem cell aging and rejuvenation
